Organism: Escherichia coli K-12 MG1655
EC: 3.1.1.-
Location: Cytoplasm (Probable)
General function: Involved in hydrolase activity
Specific function: Probably catalyzes the hydrolysis of L-ascorbate-6-P into 3-keto-L-gulonate-6-P. Is essential for L-ascorbate utilization under anaerobic conditions. Also shows phosphodiesterase activity, hydrolyzing phosphodiester bond in the artificial chromogenic substrate bis-p-nitrophenyl phosphate (bis- pNPP)

Reactions:
L-ascorbate 6-phosphate + Water + L-Ascorbate 6-phosphate => 3-keto-L-gulonate 6-phosphate + 3-Keto-L-gulonate 6-phosphate

Pathways:
Ascorbate and aldarate metabolism (ec00053)

Metabolites:
3-Dehydro-L-gulonate 6-phosphate; 3-Keto-L-gulonate 6-phosphate; Hydrogen ion; L-Ascorbate 6-phosphate; Water

Gene Ontology:
Function: catalytic activity; hydrolase activity

References:
PMID 9278503, PMID 7610040, PMID 12374842, PMID 14996803, PMID 16738553, PMID 15808744, PMID 12644495

Protein: Probable L-ascorbate-6-phosphate lactonase ulaG (ulaG, b4192, UniProt P39300); also called L-ascorbate utilization protein G